Organism: Homo sapiens
Source: CORUM
Cell line: HeLa cells
Purification: coimmunoprecipitation; pull down
Reference: PMID 21976701

Subunits (2):
- ZFYVE27 (zinc finger FYVE-type containing 27): Protrudin
- RTN3 (reticulon 3): Reticulon-3

Complex: RTN3-ZFYVE27 complex
Protrudin is a membrane protein that regulates polarized vesicular trafficking in neurons (PMID:24668814). It serves as an adaptor molecule that connects KIF5 and its cargoes in vesicular transport during process formation. Protrudin facilitated the interaction of KIF5 with Rab11, VAP-A and -B, Surf4, and RTN3, suggesting that protrudin serves as an adaptor protein and that the protrudin-KIF5 complex contributes to the transport of these proteins in neurons. Coimmunoprecipitation experiments also revealed that protrudin interacted directly with RTN3 and promoted the binding of the latter to KIF5A.
Synonyms: Protrudin-NSPL2 complex; RTN3-SPG33 complex
Functions: endoplasmic reticulum; vesicle-mediated transport
Disease: The protrudin gene (ZFYVE27) is mutated in a subset of individuals with hereditary spastic paraplegia (HSP), and protrudin is therefore also referred to as spastic paraplegia 33 (SPG33). It is suggested that protrudin contributes to the regulation of ER morphology and function, and that its deregulation by mutation is a causative defect in HSP (PMID:24668814).
